NIM1K
Organism: Homo sapiens
Identifier: Q8IY84
Protein name: Serine/threonine-protein kinase NIM1

Regulation collected from pathway and interaction resources:
1. NIM1K (Serine/threonine-protein kinase NIM1) acts on NIM1K [dbPTM, iPTMnet; PMID 15733851]
2. E2F4 (Transcription factor E2F4) regulates transcription of NIM1K [HTRIdb; PMID 17531812]
3. HIF1A (Hypoxia-inducible factor 1-alpha) regulates transcription of NIM1K [HTRIdb; PMID 19828020]

Intercellular roles and location: intracellular, receptor, transmembrane, transmembrane predicted